Major cellular events of GPCR signaling and trafficking
GPCR signaling along the endocytic pathway. Roshanak Irannejad, et al. Curr Opin Cell Biol. ;27:109-116. PMC4968408, F1

Major cellular events of GPCR signaling and trafficking. (1) Binding of agonist ligand to the GPCR initiates signaling by increasing guanine nucleotide exchange activity for cognate heterotrimeric G protein, activating the alpha subunit (Gα) and releasing the beta-gamma subunit (Gβγ), each of which can transduce signals downstream. (2) Many GPCRs are phosphorylated after agonist-induced activation, often by members of the GPCR kinase (GRK) family that selectively recognize agonist-occupied receptors. (3) Phosphorylated receptors are preferred substrates for association with arrestins. (4) Several arrestin isoforms also bind components of endocytic lattices (clathrin heavy chain, AP2 alpha subunit and PIP2), promoting agonist-dependent clustering of GPCRs in clathrin-coated pits. (5) GPCRs that engage the clathrin-dependent endocytic machinery internalize and are delivered to early endosomes, where it is thought that ligand dissociation and receptor dephosphorylation events occur, and where receptors engage distinct molecular sorting machineries that determine later trafficking fate. (6) Receptor sorting to lysosomes results in their proteolytic destruction and contributes to a long-term attenuation of cellular responsiveness (`down-regulation') that is often observed after prolonged agonist exposure. (7) Receptor sorting into a recycling pathway mediates non-destructive return of receptors to the plasma membrane. This is thought to support sustained cellular responsiveness, or promote functional recovery of cellular responsiveness from a desensitized state (`resensitization') after repeated agonist exposure.
